Permethrin (part 2 of 5)
Rattus norvegicus, Comparative Toxicogenomics Database, MeSH D026023

- [Permethrin co-treated with DEET] results in decreased methylation of CSPG4 gene (PMID 33148267)
- [Permethrin co-treated with DEET] results in decreased methylation of CSPP1 gene (PMID 33148267)
- [Permethrin co-treated with DEET] results in increased methylation of CTNND2 gene (PMID 33148267)
- [Pyridostigmine Bromide co-treated with DEET co-treated with Permethrin] results in increased expression of CTSB mRNA (PMID 28659758)
- [Permethrin co-treated with DEET] results in decreased methylation of CUBN gene (PMID 33148267)
- [Pyridostigmine Bromide co-treated with DEET co-treated with Permethrin] results in increased expression of and results in increased secretion of CXCL10 protein (PMID 28659758)
- [Pyridostigmine Bromide co-treated with DEET co-treated with Permethrin] results in increased expression of CYC1 mRNA (PMID 28659758)
- [Permethrin co-treated with DEET] results in decreased methylation of CYFIP2 gene (PMID 33148267)
- [Pyridostigmine Bromide co-treated with DEET co-treated with Permethrin] results in increased expression of CYGB mRNA (PMID 28659758)
- [Permethrin co-treated with Piperonyl Butoxide] results in increased expression of CYP1A1 mRNA (PMID 11377398)
- EGF protein inhibits the reaction [Permethrin results in increased expression of CYP2B1 mRNA] (PMID 11377398, 14722249)
- GH1 protein inhibits the reaction [Permethrin results in increased expression of CYP2B1 mRNA] (PMID 14722249)
- [Permethrin co-treated with DEET] results in increased methylation of CYP2B1 gene (PMID 33148267)
- [Permethrin co-treated with Piperonyl Butoxide] results in increased expression of CYP2B1 mRNA (PMID 11377398)
- Piperonyl Butoxide inhibits the reaction [Permethrin results in increased expression of CYP2B1 mRNA] (PMID 11377398)
- [Permethrin co-treated with DEET] results in increased methylation of CYP2C12 gene (PMID 33148267)
- [Permethrin co-treated with DEET] results in increased methylation of CYP2C6 gene (PMID 33148267)
- [Permethrin co-treated with DEET] results in decreased methylation of CYP2J10 gene (PMID 33148267)
- [Permethrin co-treated with DEET] results in increased methylation of CYP39A1 gene (PMID 33148267)
- EGF protein inhibits the reaction [Permethrin results in increased expression of CYP3A23-3A1 mRNA] (PMID 11377398)
- [Permethrin co-treated with DEET] results in increased methylation of CYP51 gene (PMID 33148267)
- [Permethrin co-treated with DEET] results in decreased methylation of CYTH1 gene (PMID 33148267)
- [Permethrin co-treated with DEET] results in decreased methylation of CYTH4 gene (PMID 33148267)
- [Permethrin co-treated with DEET] results in decreased methylation of DAGLB gene (PMID 33148267)
- [Permethrin co-treated with DEET] results in decreased methylation of DCK gene (PMID 33148267)
- [Permethrin co-treated with DEET] results in decreased methylation of DCP1A gene (PMID 33148267)
- [Permethrin co-treated with DEET] results in decreased methylation of DCUN1D4 gene (PMID 33148267)
- [Permethrin co-treated with DEET] results in decreased methylation of DDX59 gene (PMID 33148267)
- [Permethrin co-treated with DEET] results in increased methylation of DEGS1L2 gene (PMID 33148267)
- [Permethrin co-treated with DEET] results in decreased methylation of DENND1A gene (PMID 33148267)
- [Permethrin co-treated with DEET] results in increased methylation of DENND2B gene (PMID 33148267)
- [Pyridostigmine Bromide co-treated with DEET co-treated with Permethrin] results in increased expression of DHCR24 mRNA (PMID 28659758)
- [Permethrin co-treated with DEET] results in decreased methylation of DHRS7L1 gene (PMID 33148267)
- [Permethrin co-treated with DEET] results in decreased methylation of DHX57 gene (PMID 33148267)
- [Permethrin co-treated with DEET] results in decreased methylation of DIP2B gene (PMID 33148267)
- [Permethrin co-treated with DEET] results in decreased methylation of DIPK1C gene (PMID 33148267)
- [Permethrin co-treated with DEET] results in decreased methylation of DISC1 gene (PMID 33148267)
- [Permethrin co-treated with DEET] results in decreased methylation of DKC1 gene (PMID 33148267)
- [Permethrin co-treated with DEET] results in increased methylation of DKK2 gene (PMID 33148267)
- [Permethrin co-treated with DEET] results in decreased methylation of DLG2 gene (PMID 33148267)
- [Permethrin co-treated with DEET] results in increased methylation of DLL1 gene (PMID 33148267)
- [Permethrin co-treated with DEET] results in decreased methylation of DMKN gene (PMID 33148267)
- [Permethrin co-treated with DEET] results in decreased methylation of DMRTB1 gene (PMID 33148267)
- [Permethrin co-treated with DEET] results in decreased methylation of DNAH17 gene (PMID 33148267)
- [Permethrin co-treated with DEET] results in decreased methylation of DNAH7 gene (PMID 33148267)
- [Permethrin co-treated with DEET] results in increased methylation of DNAJB14 gene (PMID 33148267)
- [Permethrin co-treated with DEET] results in decreased methylation of DNAJC1 gene (PMID 33148267)
- [Pyridostigmine Bromide co-treated with DEET co-treated with Permethrin] results in increased expression of DNM2 mRNA (PMID 28659758)
- [Permethrin co-treated with DEET] results in decreased methylation of DOCK4 gene (PMID 33148267)
- [Permethrin co-treated with DEET] affects the methylation of DOCK9 gene (PMID 33148267)
- [Permethrin co-treated with DEET] results in increased methylation of DPF3 gene (PMID 33148267)
- [Permethrin co-treated with DEET] results in decreased methylation of DPP6 gene (PMID 33148267)
- [Permethrin co-treated with DEET] results in decreased methylation of DPT gene (PMID 33148267)
- [Permethrin co-treated with DEET] results in increased methylation of DPYD gene (PMID 33148267)
- [Permethrin co-treated with DEET] results in increased methylation of DPYSL2 gene (PMID 33148267)
- [Permethrin co-treated with DEET] results in decreased methylation of DSCAML1 gene (PMID 33148267)
- [Permethrin co-treated with DEET] results in decreased methylation of DST gene (PMID 33148267)
- [Permethrin co-treated with DEET] results in increased methylation of DTD1 gene (PMID 33148267)
- [Pyridostigmine Bromide co-treated with DEET co-treated with Permethrin] results in increased expression of DUOX2 mRNA (PMID 28659758)
- [Permethrin co-treated with DEET] results in increased methylation of DUSP5 gene (PMID 33148267)
- [Permethrin co-treated with DEET] results in decreased methylation of DUSP6 gene (PMID 33148267)
- [Permethrin co-treated with DEET] results in decreased methylation of DYNC2H1 gene (PMID 33148267)
- [Permethrin co-treated with DEET] results in increased methylation of DYSF gene (PMID 33148267)
- [Permethrin co-treated with DEET] results in increased methylation of EAF1 gene (PMID 33148267)
- [Permethrin co-treated with DEET] results in increased methylation of EBF3 gene (PMID 33148267)
- [Permethrin co-treated with DEET] results in increased methylation of EFCAB3 gene (PMID 33148267)
- [Permethrin co-treated with DEET] results in decreased methylation of EFCAB6 gene (PMID 33148267)
- [Permethrin co-treated with DEET] results in increased methylation of EFL1 gene (PMID 33148267)
- [Permethrin co-treated with DEET] results in increased methylation of EFNA5 gene (PMID 33148267)
- [Permethrin co-treated with DEET] results in decreased methylation of EHBP1 gene (PMID 33148267)
- [Permethrin co-treated with DEET] results in decreased methylation of EIF3E gene (PMID 33148267)
- [Permethrin co-treated with DEET] results in decreased methylation of EIF4B gene (PMID 33148267)
- [Permethrin co-treated with DEET] results in decreased methylation of EIF4ENIF1 gene (PMID 33148267)
- [Permethrin co-treated with DEET] results in increased methylation of ELAPOR2 gene (PMID 33148267)
- [Permethrin co-treated with DEET] results in decreased methylation of ELFN1 gene (PMID 33148267)
- [Permethrin co-treated with DEET] results in decreased methylation of ELK3 gene (PMID 33148267)
- [Permethrin co-treated with DEET] results in increased methylation of EMCN gene (PMID 33148267)
- [Permethrin co-treated with DEET] results in increased methylation of EML1 gene (PMID 33148267)
- [Permethrin co-treated with DEET] results in increased methylation of EML4 gene (PMID 33148267)
- [Permethrin co-treated with DEET] results in increased methylation of EML5 gene (PMID 33148267)
- [Permethrin co-treated with DEET] results in decreased methylation of ENOX1 gene (PMID 33148267)
- [Permethrin co-treated with DEET] results in increased methylation of ENPP6 gene (PMID 33148267)
- [Permethrin co-treated with DEET] results in decreased methylation of EPB41L3 gene (PMID 33148267)
- [Permethrin co-treated with DEET] results in increased methylation of EPB41L4A gene (PMID 33148267)
- [Permethrin co-treated with DEET] results in increased methylation of EPB41L5 gene (PMID 33148267)
- [Permethrin co-treated with DEET] results in decreased methylation of EPG5 gene (PMID 33148267)
- [Permethrin co-treated with DEET] results in decreased methylation of EPHA3 gene (PMID 33148267)
- [Permethrin co-treated with DEET] results in increased methylation of EPHB1 gene (PMID 33148267)
- [Permethrin co-treated with DEET] results in increased methylation of EPS15L1 gene (PMID 33148267)
- [Permethrin co-treated with DEET] results in decreased methylation of EPS8 gene (PMID 33148267)
- [Permethrin co-treated with DEET] results in decreased methylation of EPS8L1 gene (PMID 33148267)
- [Permethrin co-treated with DEET] results in increased methylation of ERC1 gene (PMID 33148267)
- [Permethrin co-treated with DEET] results in increased methylation of ERC2 gene (PMID 33148267)
- [Pyridostigmine Bromide co-treated with DEET co-treated with Permethrin] results in increased expression of ERCC6 mRNA (PMID 28659758)
- [Permethrin co-treated with DEET] results in decreased methylation of ERG gene (PMID 33148267)
- [Permethrin co-treated with DEET] results in decreased methylation of ERICH1 gene (PMID 33148267)
- [Permethrin co-treated with DEET] results in increased methylation of ERP44 gene (PMID 33148267)
- [Permethrin co-treated with Estradiol] results in decreased expression of ESR1 (PMID 25048945)
- [Permethrin co-treated with DEET] results in increased methylation of ETV1 gene (PMID 33148267)
- [Permethrin co-treated with DEET] results in increased methylation of ETV6 gene (PMID 33148267)
- [Permethrin co-treated with DEET] results in increased methylation of EXOC2 gene (PMID 33148267)
- [Permethrin co-treated with DEET] results in increased methylation of EXOC4 gene (PMID 33148267)
- [Permethrin co-treated with DEET] results in increased methylation of EYA4 gene (PMID 33148267)
- [Permethrin co-treated with DEET] results in decreased methylation of F13A1 gene (PMID 33148267)
- [Permethrin co-treated with DEET] results in decreased methylation of FAM107B gene (PMID 33148267)
- [Permethrin co-treated with DEET] results in increased methylation of FAM124A gene (PMID 33148267)
- [Permethrin co-treated with DEET] results in increased methylation of FAM13C gene (PMID 33148267)
- [Permethrin co-treated with DEET] results in increased methylation of FAM20A gene (PMID 33148267)
- [Permethrin co-treated with DEET] results in decreased methylation of FAM227A gene (PMID 33148267)
- [Permethrin co-treated with DEET] results in decreased methylation of FANCA gene (PMID 33148267)
- [Permethrin co-treated with DEET] results in decreased methylation of FARP1 gene (PMID 33148267)
- [Permethrin co-treated with DEET] results in decreased methylation of FAT3 gene (PMID 33148267)
- [Permethrin co-treated with DEET] affects the methylation of FBLN1 gene (PMID 33148267)
- [Permethrin co-treated with DEET] results in decreased methylation of FBXL17 gene (PMID 33148267)
- [Permethrin co-treated with DEET] results in decreased methylation of FBXO15 gene (PMID 33148267)
- [Permethrin co-treated with DEET] results in increased methylation of FCGBPL1 gene (PMID 33148267)
- [Permethrin co-treated with DEET] results in increased methylation of FGF1 gene (PMID 33148267)
- [Permethrin co-treated with DEET] results in decreased methylation of FGF2 gene (PMID 33148267)
- [Pyridostigmine Bromide co-treated with DEET co-treated with Permethrin] results in increased expression of and results in increased secretion of FGF2 protein (PMID 28659758)
- [Permethrin co-treated with DEET] results in decreased methylation of FGFR2 gene (PMID 33148267)
- [Permethrin co-treated with DEET] results in increased methylation of FIGN gene (PMID 33148267)
- [Permethrin co-treated with DEET] results in increased methylation of FKBP9 gene (PMID 33148267)
- [Permethrin co-treated with DEET] results in increased methylation of FLACC1 gene (PMID 33148267)
- [Pyridostigmine Bromide co-treated with DEET co-treated with Permethrin] results in increased expression of FMO2 mRNA (PMID 28659758)
- [Permethrin co-treated with DEET] results in increased methylation of FMO6 gene (PMID 33148267)
- [Permethrin co-treated with DEET] results in decreased methylation of FNDC3B gene (PMID 33148267)
- [Permethrin co-treated with DEET] results in decreased methylation of FOXN3 gene (PMID 33148267)
- [Permethrin co-treated with DEET] results in decreased methylation of FRMD5 gene (PMID 33148267)
- [Permethrin co-treated with DEET] results in increased methylation of FRRS1L gene (PMID 33148267)
- [Permethrin co-treated with DEET] results in decreased methylation of FRS3 gene (PMID 33148267)
- [Permethrin co-treated with DEET] results in decreased methylation of FRY gene (PMID 33148267)
- [Permethrin co-treated with DEET] results in decreased methylation of FSHR gene (PMID 33148267)
- [Permethrin co-treated with DEET] results in decreased methylation of FSTL4 gene (PMID 33148267)
- [Permethrin co-treated with DEET] results in increased methylation of FUT9 gene (PMID 33148267)
- [Permethrin co-treated with DEET] affects the methylation of GABBR2 gene (PMID 33148267)
- [Permethrin co-treated with DEET] results in decreased methylation of GABPA gene (PMID 33148267)
- [Permethrin co-treated with DEET] results in increased methylation of GABRB1 gene (PMID 33148267)
- [Permethrin co-treated with DEET] results in increased methylation of GAL3ST3 gene (PMID 33148267)
- [Permethrin co-treated with DEET] results in decreased methylation of GALNT17 gene (PMID 33148267)
- [Permethrin co-treated with DEET] results in decreased methylation of GARS1 gene (PMID 33148267)
- [Permethrin co-treated with DEET] results in decreased methylation of GBE1 gene (PMID 33148267)
- [Pyridostigmine Bromide co-treated with DEET co-treated with Permethrin] results in increased expression of GCLC mRNA (PMID 28659758)
- [Permethrin co-treated with DEET] results in decreased methylation of GDPD5 gene (PMID 33148267)
- [Permethrin co-treated with DEET] results in decreased methylation of GEMIN5 gene (PMID 33148267)
- [DEET co-treated with Permethrin] results in increased expression of GFAP protein (PMID 11681848)
- [Permethrin co-treated with DEET] results in decreased methylation of GFOD1 gene (PMID 33148267)
- [Permethrin co-treated with DEET] results in decreased methylation of GHITM gene (PMID 33148267)
- [Permethrin co-treated with DEET] results in decreased methylation of GHR gene (PMID 33148267)
- [Permethrin co-treated with DEET] results in increased methylation of GIMAP8 gene (PMID 33148267)
- [Permethrin co-treated with DEET] results in increased methylation of GLDC gene (PMID 33148267)
- [Permethrin co-treated with DEET] results in decreased methylation of GLIS3 gene (PMID 33148267)
- [Permethrin co-treated with DEET] results in increased methylation of GLP1R gene (PMID 33148267)
- [Pyridostigmine Bromide co-treated with DEET co-treated with Permethrin] results in increased expression of GLYR1 mRNA (PMID 28659758)
- [Permethrin co-treated with DEET] results in increased methylation of GMDS gene (PMID 33148267)
- [Permethrin co-treated with DEET] results in decreased methylation of GOLPH3 gene (PMID 33148267)
- [Permethrin co-treated with DEET] results in decreased methylation of GPAM gene (PMID 33148267)
- [Permethrin co-treated with DEET] results in increased methylation of GPAT4 gene (PMID 33148267)
- [Permethrin co-treated with DEET] results in increased methylation of GPC6 gene (PMID 33148267)
- [Permethrin co-treated with DEET] results in increased methylation of GPR155 gene (PMID 33148267)
- [Permethrin co-treated with DEET] results in decreased methylation of GPR37 gene (PMID 33148267)
- [Permethrin co-treated with DEET] results in decreased methylation of GPSM2 gene (PMID 33148267)
- [Pyridostigmine Bromide co-treated with DEET co-treated with Permethrin] results in increased expression of GPX3 mRNA (PMID 28659758)
- [Pyridostigmine Bromide co-treated with DEET co-treated with Permethrin] results in increased expression of GPX4 mRNA (PMID 28659758)
- [Pyridostigmine Bromide co-treated with DEET co-treated with Permethrin] results in increased expression of GPX6 mRNA (PMID 28659758)
- [Pyridostigmine Bromide co-treated with DEET co-treated with Permethrin] results in increased expression of GPX7 mRNA (PMID 28659758)
- [Permethrin co-treated with DEET] results in increased methylation of GRAMD2B gene (PMID 33148267)
- [Permethrin co-treated with DEET] results in decreased methylation of GRIA1 gene (PMID 33148267)
- [Permethrin co-treated with DEET] results in decreased methylation of GRIA4 gene (PMID 33148267)
- [Permethrin co-treated with DEET] results in decreased methylation of GRID1 gene (PMID 33148267)
- [Permethrin co-treated with DEET] results in decreased methylation of GRIP2 gene (PMID 33148267)
- [Permethrin co-treated with DEET] results in decreased methylation of GRM7 gene (PMID 33148267)
- [Permethrin co-treated with DEET] affects the methylation of GRM8 gene (PMID 33148267)
- [Permethrin co-treated with DEET] results in increased methylation of GSAP gene (PMID 33148267)
- [Pyridostigmine Bromide co-treated with DEET co-treated with Permethrin] results in increased expression of GSR mRNA (PMID 28659758)
- [Permethrin co-treated with DEET] results in decreased methylation of GSS gene (PMID 33148267)
- [Pyridostigmine Bromide co-treated with DEET co-treated with Permethrin] results in increased expression of GSTK1 mRNA (PMID 28659758)
- [Pyridostigmine Bromide co-treated with DEET co-treated with Permethrin] results in increased expression of GSTP1 mRNA (PMID 28659758)
- [Permethrin co-treated with DEET] results in decreased methylation of GTDC1 gene (PMID 33148267)
- [Permethrin co-treated with DEET] results in increased methylation of GUCY2C gene (PMID 33148267)
- [Permethrin co-treated with DEET] results in decreased methylation of GULP1 gene (PMID 33148267)
- [Permethrin co-treated with DEET] results in increased methylation of GXYLT2 gene (PMID 33148267)
- [Permethrin co-treated with DEET] results in decreased methylation of HAO1 gene (PMID 33148267)
- [Permethrin co-treated with DEET] results in decreased methylation of HEATR5B gene (PMID 33148267)
- [Permethrin co-treated with DEET] results in increased methylation of HECW1 gene (PMID 33148267)
- [Permethrin co-treated with DEET] results in decreased methylation of HELQ gene (PMID 33148267)
- [Permethrin co-treated with DEET] results in increased methylation of HERC2 gene (PMID 33148267)
- [Permethrin co-treated with DEET] results in decreased methylation of HERC3 gene (PMID 33148267)
- [Permethrin co-treated with DEET] results in increased methylation of HERPUD2 gene (PMID 33148267)
- [Permethrin co-treated with DEET] results in decreased methylation of HEXB gene (PMID 33148267)
- zinc chloride inhibits the reaction [Permethrin results in increased secretion of HEXB protein] (PMID 15272608)
- [Permethrin co-treated with DEET] results in increased methylation of HFM1 gene (PMID 33148267)
- [Permethrin co-treated with DEET] results in increased methylation of HHAT gene (PMID 33148267)
- [Permethrin co-treated with DEET] results in increased methylation of HLCS gene (PMID 33148267)
- [Permethrin co-treated with DEET] results in decreased methylation of HLF gene (PMID 33148267)
- [Permethrin co-treated with DEET] results in increased methylation of HMGN3 gene (PMID 33148267)
- [Pyridostigmine Bromide co-treated with DEET co-treated with Permethrin] results in increased expression of HMOX1 mRNA (PMID 28659758)
- [Permethrin co-treated with DEET] results in decreased methylation of HOMER2 gene (PMID 33148267)
- [Permethrin co-treated with DEET] results in decreased methylation of HOMER3 gene (PMID 33148267)
- [Permethrin co-treated with DEET] results in decreased methylation of HPCAL1 gene (PMID 33148267)
- [Permethrin co-treated with DEET] results in increased methylation of HPS3 gene (PMID 33148267)
- [Permethrin co-treated with DEET] affects the methylation of HS6ST3 gene (PMID 33148267)
- [Permethrin co-treated with DEET] results in decreased methylation of HSF2BP gene (PMID 33148267)
- [Permethrin co-treated with DEET] results in decreased methylation of HTR4 gene (PMID 33148267)
- [Permethrin co-treated with DEET] results in decreased methylation of HYDIN gene (PMID 33148267)
- [Pyridostigmine Bromide co-treated with DEET co-treated with Permethrin] results in increased expression of ICE2 mRNA (PMID 28659758)
- [Permethrin co-treated with DEET] results in increased methylation of IDE gene (PMID 33148267)
- [Pyridostigmine Bromide co-treated with DEET co-treated with Permethrin] results in increased expression of IDH1 mRNA (PMID 28659758)
- [Permethrin co-treated with DEET] results in decreased methylation of IFNL1 gene (PMID 33148267)
- [Pyridostigmine Bromide co-treated with DEET co-treated with Permethrin] results in increased expression of IFT172 mRNA (PMID 28659758)
- [Permethrin co-treated with DEET] results in decreased methylation of IGF1R gene (PMID 33148267)
- [Permethrin co-treated with DEET] results in increased methylation of IGHM gene (PMID 33148267)
- [Permethrin co-treated with DEET] results in increased methylation of IGSF11 gene (PMID 33148267)
- [Permethrin co-treated with DEET] results in decreased methylation of IGSF21 gene (PMID 33148267)
- [Permethrin co-treated with DEET] results in increased methylation of IGSF9B gene (PMID 33148267)
- [Permethrin co-treated with DEET] results in increased methylation of IKZF1 gene (PMID 33148267)
- [Pyridostigmine Bromide co-treated with DEET co-treated with Permethrin] results in decreased expression of IL10 mRNA (PMID 28659758)
- [Pyridostigmine Bromide co-treated with DEET co-treated with Permethrin] results in increased expression of and results in increased secretion of IL15 protein (PMID 28659758)
- [Permethrin co-treated with DEET] results in increased methylation of IL15RA gene (PMID 33148267)
- [Pyridostigmine Bromide co-treated with DEET co-treated with Permethrin] results in increased expression of and results in increased secretion of IL1A protein (PMID 28659758)
- [Pyridostigmine Bromide co-treated with DEET co-treated with Permethrin] results in increased expression of IL1A mRNA (PMID 28659758)
- [Pyridostigmine Bromide co-treated with DEET co-treated with Permethrin] results in increased expression of and results in increased secretion of IL1B protein (PMID 28659758)
- [Permethrin co-treated with DEET] results in decreased methylation of IL1RAP gene (PMID 33148267)
- [Permethrin co-treated with DEET] results in decreased methylation of IL20 gene (PMID 33148267)
- [Permethrin co-treated with DEET] results in increased methylation of IL20RA gene (PMID 33148267)
- [Pyridostigmine Bromide co-treated with DEET co-treated with Permethrin] results in decreased expression of IL4 mRNA (PMID 28659758)
- [Pyridostigmine Bromide co-treated with DEET co-treated with Permethrin] results in increased expression of and results in increased secretion of IL5 protein (PMID 28659758)
- Dietary Fats promotes the reaction [Permethrin results in increased expression of IL6 protein] (PMID 34224971)
- Permethrin promotes the reaction [Dietary Fats results in increased expression of IL6 protein] (PMID 34224971)
- [Pyridostigmine Bromide co-treated with DEET co-treated with Permethrin] results in increased expression of and results in increased secretion of IL6 protein (PMID 28659758)
- [Pyridostigmine Bromide co-treated with DEET co-treated with Permethrin] results in increased expression of IL6 mRNA (PMID 28659758)
- [Permethrin co-treated with DEET] results in increased methylation of ING1 gene (PMID 33148267)
- [Permethrin co-treated with DEET] affects the methylation of IQCF3 gene (PMID 33148267)
- [Permethrin co-treated with DEET] results in decreased methylation of IQCK gene (PMID 33148267)
- [Permethrin co-treated with DEET] affects the methylation of IQGAP2 gene (PMID 33148267)
- [Permethrin co-treated with DEET] results in decreased methylation of IQSEC3 gene (PMID 33148267)
- [Permethrin co-treated with DEET] results in increased methylation of IRF2BP2 gene (PMID 33148267)
- [Permethrin co-treated with DEET] results in increased methylation of ITK gene (PMID 33148267)
- [Permethrin co-treated with DEET] results in increased methylation of ITLN1 gene (PMID 33148267)
- [Permethrin co-treated with DEET] results in decreased methylation of ITSN2 gene (PMID 33148267)
- [Permethrin co-treated with DEET] results in increased methylation of JAKMIP2 gene (PMID 33148267)
- [Permethrin co-treated with DEET] results in decreased methylation of JPH3 gene (PMID 33148267)
- [Permethrin co-treated with DEET] results in decreased methylation of KALRN gene (PMID 33148267)
- [Permethrin co-treated with DEET] results in decreased methylation of KAT6B gene (PMID 33148267)
- [Permethrin co-treated with DEET] results in decreased methylation of KATNAL2 gene (PMID 33148267)
- [Permethrin co-treated with DEET] results in decreased methylation of KAZN gene (PMID 33148267)
- [Permethrin co-treated with DEET] results in increased methylation of KBTBD3 gene (PMID 33148267)
- [Permethrin co-treated with DEET] results in increased methylation of KCNAB2 gene (PMID 33148267)
- [Permethrin co-treated with DEET] results in increased methylation of KCNG2 gene (PMID 33148267)
- [Permethrin co-treated with DEET] results in decreased methylation of KCNH8 gene (PMID 33148267)
- [Permethrin co-treated with DEET] results in decreased methylation of KCNIP4 gene (PMID 33148267)
- [Permethrin co-treated with DEET] results in increased methylation of KCNJ12 gene (PMID 33148267)
- [Permethrin co-treated with DEET] results in increased methylation of KCNJ5 gene (PMID 33148267)
- [Permethrin co-treated with DEET] results in decreased methylation of KCNK2 gene (PMID 33148267)
- [Permethrin co-treated with DEET] results in increased methylation of KCNK3 gene (PMID 33148267)
- [Permethrin co-treated with DEET] results in decreased methylation of KCNN4 gene (PMID 33148267)
- [Permethrin co-treated with DEET] results in decreased methylation of KCNU1 gene (PMID 33148267)
- [Permethrin co-treated with DEET] results in decreased methylation of KCTD15 gene (PMID 33148267)
